PXR–4Beta-hydroxycholesterol–LXR pathway as a regulator of cholesterol transporters and its putative role in vascular tone regulation
PXR and 4β-Hydroxycholesterol Axis and the Components of Metabolic Syndrome. Janne Hukkanen, et al. Cells. 2020 Nov;9(11):2445. PMC7696146, Figure 2

PXR–4β-hydroxycholesterol–LXR pathway as a regulator of cholesterol transporters and its putative role in vascular tone regulation. PXR activation by xenobiotics elevates circulating 4βHC, leading to the induction of cholesterol efflux transporters ABCA1 and ABCG1 and the repression of cholesterol influx transporter LOX-1. In addition to ABCA1 and ABCG1, inducible degrader of the LDL receptor (IDOL), another LXR target, is induced by 4βHC. The exact mechanism of LOX-1 repression is currently not known. The effects of 4βHC in vascular tone regulation are yet to be explored.

Text mining of the figure suggests these Homo sapiens genes: MYLIP, ABCA1, NR1I2
